MNXR123604: 3-cis-delta21,39-3-hydroxyC58:2-[acyl-carrier protein] dehydratase

Reaction: a cis,cis-delta21,39-3-hydroxyC58:2-[acp] (MNXM11041) = a trans-delta2-cis,cis-delta21,39-C58:3-[acp] (MNXM13115) + H2O (WATER)
Mass and charge balanced.
EC numbers: 4.2.1.M2

The same reaction in each source database:
- MetaCyc RXN1G-648: a cis,cis-delta21,39-3-hydroxyC58:2-[acp] => a trans-delta2-cis,cis-delta21,39-C58:3-[acp] + H2O
- ModelSEED rxn26689 (3-cis-delta21,39-3-hydroxyC58:2-[acyl-carrier protein] dehydratase; RXN1G-648.c): a cis,cis-delta21,39-3-hydroxyC58:2-[acp] = H2O + a trans-delta2-cis,cis-delta21,39-C58:3-[acp]
